MNXR193293: 3-hydroxyacyl-[acyl-carrier-protein] dehydratase

Reaction: a (3R)-3-hydroxy-5-methylhexanoyl-[acp] = a (2E)-5-methylhex-2-enoyl-[acp] + H2O
Mass and charge balanced.
EC numbers: 4.2.1.59 (3-hydroxyacyl-[acyl-carrier-protein] dehydratase)

The same reaction in each source database:
- MetaCyc RXN-21646: a (3R)-3-hydroxy-5-methylhexanoyl-[acp] => a (2E)-5-methylhex-2-enoyl-[acp] + H2O
